Organism: Bacillus subtilis 168
Source: SubtiWiki

Genes in order:
1. citA (BSU_09440): minor citrate synthase
2. yhdF (BSU_09450): unknown

Repressed by: citR
Sigma factor: sigA

Operon: citA to yhdF operon
